Candidate Homo sapiens genes, from OCR of the figure and alias matching: TRAF2, TRAF6, TRADD, TRAF5, IRF3, TRAF3, TBK1, ISG15, PELI1, TAB1, TAB2, MAVS, TLR3

Caption: These pathways are reviewed in detail in refs. [, ]. (A) RIG-I binds HCV RNA, resulting in a change in RIG-I conformation and the activation of E3 ubiquitin ligases (yellow shapes). Ubiquitinated RIG-I may activate MAVS, which forms prion-like aggregates that recruit additional ubiquitin ligases. Activated MAVS forms prion-like aggregates that recruit the E3 ubiquitin ligases TRAF2/5/6 and TRAF3. The ubiquitin ligases catalyze the production of K63 polyubiquitin chains and recruitment of enzymes that activate the downstream IRF3 and NF-κB pathways. The NS3/4A protease of HCV can disable this pathway by cleaving MAVS near its transmembrane domain. ISG15, possibly induced by HCV RNA-stimulated PKR, may inhibit one or more ubiquitination steps. RNF135, ring finger protein 135; TRADD, TNFR type 1-associated death domain; NEMO, NF-κB essential modifier; IKK, IκB kinase. (B) TLR3 recognizes dsRNA within endosomal compartments and signals via the adaptor, TRIF, which recruits ubiquitin-conjugating enzymes, including TRAF3 and -6. These synthesize K63 polyubiquitin, which recruits enzymes that activate the IRF3 and NF-κB transcription factors. The NS3-4A protease of HCV can disable TLR3 signaling by cleaving TRIF. PELI-1, protein pellino homolog 1; TAK, TGF β-activated kinase; TAB, TAK-binding protein.
Paper: Immune control and failure in HCV infection—tipping the balance. Lynn B. Dustin, et al. J Leukoc Biol. 2014 Oct;96(4):535-548. PMC4163633, F1
Pathway figure: Innate recognition of HCV RNA
